CellML model, repository ModelEngineering/ExplorerSB: The Mitogen-Activated Protein Kinase (MAPK) Cascade

Publication: PMID 8816754

This CellML model runs in both OpenCell and COR to reproduce the results given by running the Mathematica description of the model (provided by the original model author) using the Mathematica NDSolve integration algorithm. The units have been checked and they are consistent.
ABSTRACT: The mitogen-activated protein kinase (MAPK) cascade is a highly conserved series of three protein kinases implicated in diverse biological processes. Here we demonstrate that the cascade arrangement has unexpected consequences for the dynamics of MAPK signaling. We solved the rate equations for the cascade numerically and found that MAPK is predicted to behave like a highly cooperative enzyme, even though it was not assumed that any of the enzymes in the cascade were regulated cooperatively. Measurements of MAPK activation in Xenopus oocyte extracts confirmed this prediction. The stimulus/response curve of the MAPK was found to be as steep as that of a cooperative enzyme with a Hill coefficient of 4-5, well in excess of that of the classical allosteric protein hemoglobin. The shape of the MAPK stimulus/ response curve may make the cascade particularly appropriate for mediating processes like mitogenesis, cell fate induction, and oocyte maturation, where a cell switches from one discrete state to another.
The original paper reference is cited below:
Ultrasensitivity in the mitogen-activated protein cascade, Chi-Ying F. Huang and James E. Ferrell, Jr., 1996, Proc. Natl. Acad. Sci. USA , 93, 10078-10083. PubMed ID: 8816754

Component total_concs
  values: mostot = 0.003 micromolar, e1tot = 0.0003 micromolar, e2tot = 0.0003 micromolar, mektot = 1.2 micromolar, mekpasetot = 0.0003 micromolar, mapktot = 1.2 micromolar, mapkpasetot = 0.12 micromolar
Component rate_constants
  values: a1 = 1000 second order rate constant units, a2 = 1000 second order rate constant units, a3 = 1000 second order rate constant units, a4 = 1000 second order rate constant units, a5 = 1000 second order rate constant units, a6 = 1000 second order rate constant units, a7 = 1000 second order rate constant units, a8 = 1000 second order rate constant units, a9 = 1000 second order rate constant units, a10 = 1000 second order rate constant units, d1 = 150 first order rate constant units, d2 = 150 first order rate constant units, d3 = 150 first order rate constant units, d4 = 150 first order rate constant units, d5 = 150 first order rate constant units, d6 = 150 first order rate constant units, d7 = 150 first order rate constant units, d8 = 150 first order rate constant units, d9 = 150 first order rate constant units, d10 = 150 first order rate constant units, k1 = 150 first order rate constant units, k2 = 150 first order rate constant units, k3 = 150 first order rate constant units, k4 = 150 first order rate constant units, k5 = 150 first order rate constant units, k6 = 150 first order rate constant units, k7 = 150 first order rate constant units, k8 = 150 first order rate constant units, k9 = 150 first order rate constant units, k10 = 150 first order rate constant units
Component mos
  values: mos = 0.003 micromolar
  d(mos)/dtime = (-a1) * (mostot - mosstar - mose1 - mosstare2 - mekmosstar - mekstarmosstar) * (e1tot - mose1) + d1 * mose1 + k2 * mosstare2
Component mose1
  values: mose1 = 0 micromolar
  d(mose1)/dtime = a1 * (mostot - mosstar - mose1 - mosstare2 - mekmosstar - mekstarmosstar) * (e1tot - mose1) - (d1 + k1) * mose1
Component mosstar
  values: mosstar = 0 micromolar
  d(mosstar)/dtime = (-a2) * mosstar * (e2tot - mosstare2) + d2 * mosstare2 + k1 * mose1 + (k3 + d3) * mekmosstar - a3 * mosstar * (mektot - mekstar - mekstarstar - mekstarmekpase - mekstarstarmekpase - mekmosstar - mekstarmosstar - mapkmekstarstar - mapkstarmekstarstar) + (k5 + d5) * mekstarmosstar - a5 * mekstar * mosstar
Component mosstare2
  values: mosstare2 = 0 micromolar
  d(mosstare2)/dtime = a2 * mosstar * (e2tot - mosstare2) - (d2 + k2) * mosstare2
Component mek
  values: mek = 1.2 micromolar
  d(mek)/dtime = (-a3) * (mektot - mekstar - mekstarstar - mekstarmekpase - mekstarstarmekpase - mekmosstar - mekstarmosstar - mapkmekstarstar - mapkstarmekstarstar) * mosstar + d3 * mekmosstar + k4 * mekstarmekpase
Component mekmosstar
  values: mekmosstar = 0 micromolar
  d(mekmosstar)/dtime = a3 * (mektot - mekstar - mekstarstar - mekstarmekpase - mekstarstarmekpase - mekmosstar - mekstarmosstar - mapkmekstarstar - mapkstarmekstarstar) * mosstar - (d3 + k3) * mekmosstar
Component mekstar
  values: mekstar = 0 micromolar
  d(mekstar)/dtime = (-a4) * mekstar * (mekpasetot - mekstarmekpase - mekstarstarmekpase) + d4 * mekstarmekpase + k3 * mekmosstar + k6 * mekstarstarmekpase + d5 * mekstarmosstar - a5 * mekstar * mosstar
Component mekstarmekpase
  values: mekstarmekpase = 0 micromolar
  d(mekstarmekpase)/dtime = a4 * mekstar * (mekpasetot - mekstarmekpase - mekstarstarmekpase) - (d4 + k4) * mekstarmekpase
Component mekstarmosstar
  values: mekstarmosstar = 0 micromolar
  d(mekstarmosstar)/dtime = a5 * mekstar * mosstar - (d5 + k5) * mekstarmosstar
Component mekstarstar
  values: mekstarstar = 0 micromolar
  d(mekstarstar)/dtime = k5 * mekstarmosstar - a6 * mekstarstar * (mekpasetot - mekstarmekpase - mekstarstarmekpase) + d6 * mekstarstarmekpase - a7 * mekstarstar * (mapktot - mapkstar - mapkstarstar - mapkstarmapkpase - mapkstarstarmapkpase - mapkmekstarstar - mapkstarmekstarstar) + (d7 + k7) * mapkmekstarstar + (d9 + k9) * mapkstarmekstarstar - a9 * mapkstar * mekstarstar
Component mekstarstarmekpase
  values: mekstarstarmekpase = 0 micromolar
  d(mekstarstarmekpase)/dtime = a6 * mekstarstar * (mekpasetot - mekstarmekpase - mekstarstarmekpase) - (d6 + k6) * mekstarstarmekpase
Component mapk
  values: mapk = 1.2 micromolar
  d(mapk)/dtime = (-a7) * (mapktot - mapkstar - mapkstarstar - mapkstarmapkpase - mapkstarstarmapkpase - mapkmekstarstar - mapkstarmekstarstar) * mekstarstar + d7 * mapkmekstarstar + k8 * mapkstarmapkpase
Component mapkmekstarstar
  values: mapkmekstarstar = 0 micromolar
  d(mapkmekstarstar)/dtime = a7 * (mapktot - mapkstar - mapkstarstar - mapkstarmapkpase - mapkstarstarmapkpase - mapkmekstarstar - mapkstarmekstarstar) * mekstarstar - (d7 + k7) * mapkmekstarstar
Component mapkstar
  values: mapkstar = 0 micromolar
  d(mapkstar)/dtime = k7 * mapkmekstarstar - a8 * mapkstar * (mapkpasetot - mapkstarmapkpase - mapkstarstarmapkpase) + d8 * mapkstarmapkpase - a9 * mapkstar * mekstarstar + d9 * mapkstarmekstarstar + k10 * mapkstarstarmapkpase
Component mapkstarmekstarstar
  values: mapkstarmekstarstar = 0 micromolar
  d(mapkstarmekstarstar)/dtime = a9 * mapkstar * mekstarstar - (d9 + k9) * mapkstarmekstarstar
Component mapkstarstar
  values: mapkstarstar = 0 micromolar
  d(mapkstarstar)/dtime = (-a10) * mapkstarstar * (mapkpasetot - mapkstarmapkpase - mapkstarstarmapkpase) + d10 * mapkstarstarmapkpase + k9 * mapkstarmekstarstar
Component mapkstarmapkpase
  values: mapkstarmapkpase = 0 micromolar
  d(mapkstarmapkpase)/dtime = a8 * mapkstar * (mapkpasetot - mapkstarmapkpase - mapkstarstarmapkpase) - (d8 + k8) * mapkstarmapkpase
Component mapkstarstarmapkpase
  values: mapkstarstarmapkpase = 0 micromolar
  d(mapkstarstarmapkpase)/dtime = a10 * mapkstarstar * (mapkpasetot - mapkstarmapkpase - mapkstarstarmapkpase) - (d10 + k10) * mapkstarstarmapkpase